A lipid-related gene of Homo sapiens (LIPID MAPS Proteome Database).

Summary: This gene encodes a protein which contains an N-terminal sterile alpha motif (SAM) for protein-protein interactions, followed by an ATP/GTP-binding motif, a GTPase-activating protein (GAP) domain, and a C-terminal STAR-related lipid transfer (START) domain. It may be involved in regulation of cytoskeletal reorganization, cell proliferation, and cell motility, and acts as a tumor suppressor in hepatoma cells. The gene is located in a region of chromosome 13 that is associated with loss of heterozygosity in hepatocellular carcinomas. Alternatively spliced transcript variants encoding different isoforms have been described for this gene. [provided by RefSeq, Aug 2011]
Function: GTPase-activating protein for RhoA, and perhaps for Cdc42. May be involved in regulation of cytoskeletal reorganization, cell proliferation and cell motility. Acts a tumor suppressor in hepatocellular carcinoma cells.
Similarity: Contains 1 Rho-GAP domain. {ECO
Similarity: Contains 1 SAM (sterile alpha motif) domain.
Similarity: Contains 1 START domain. {ECO
Subcellular Location: Cytoplasm. Membrane; Peripheral membrane protein; Cytoplasmic side. Mitochondrion membrane; Peripheral membrane protein; Cytoplasmic side. Lipid droplet.
Subunit: Homodimer. Interacts with TAX1BP1.
Tissue Specificity: Ubiquitously expressed. Underexpressed in hepatocellular carcinoma cells and some breast cancer cell lines.
Reactome pathways: Rho GTPase cycle; Signaling by Rho GTPases; Signal Transduction
GO function: GTPase activator activity (IEA); lipid binding (IEA)
GO process: regulation of small GTPase mediated signal transduction (TAS); small GTPase mediated signal transduction (TAS)
GO component: cytosol (TAS); lipid particle (IEA); membrane (IEA); mitochondrion (IEA)
Domains: Rho GTPase activation protein; Rho GTPase-activating protein domain; START-like domain; START_lipid-bd_dom; Sterile alpha motif, type 2; Sterile alpha motif/pointed domain

Together, these records describe STARD13, StAR-related lipid transfer (START) domain containing 13 (Homo sapiens).